# protein sex-lethal
KEGG ortholog K18747
Symbol: SXL

## Functional classification
KEGG Orthology (KO) > Brite Hierarchies > Protein families: genetic information processing > Messenger RNA biogenesis
Messenger RNA biogenesis > Eukaryotic type > mRNA surveillance and transport factors > Factors involved in mRNA localization > Other mRNA localization factors

## Genes in model organisms
Drosophila melanogaster (fruit fly): Sxl

## References
Beckmann K et al. A dual inhibitory mechanism restricts msl-2 mRNA translation for dosage compensation in Drosophila. Cell 122:529-40 (2005) doi:10.1016/j.cell.2005.06.011
